MalI regulon
Vibrio salmonicida LFI1238, RegPrecise 3

Biological process: Maltose utilization
Regulator family: LacI
Regulator locus tag: VSAL_I1618
Regulog: MalI - Vibrionales
Regulator type: Transcription factor
Regulation mode: repressor
Size: 1 genes in 1 operons
Method: comparative genomics reconstruction; positions are relative to the first gene's start codon

Regulated operons:
- malI. Sites: TTGGTAAAACGTTTTATCAA at -139 (score 6.4); TAGGTAAAACGTTTTATCTA at -40 (score 6.7). Genes: malI (VSAL_I1618): Maltose regulon regulatory protein MalI.
